Pathway: L-tryptophan biosynthesis
Organism: Pichia angusta (Yeast) (Hansenula polymorpha)

Class: Amino-acid biosynthesis

Sub-pathway: L-tryptophan from chorismate
Step 1 of 5: Multifunctional tryptophan biosynthesis protein, UniProt P09575, EC 4.1.3.27, 4.1.1.48
  chorismate + L-glutamine = anthranilate + pyruvate + L-glutamate + H(+) [RHEA:21732]
  1-(2-carboxyphenylamino)-1-deoxy-D-ribulose 5-phosphate + H(+) = (1S,2R)-1-C-(indol-3-yl)glycerol 3-phosphate + CO2 + H2O [RHEA:23476]
Step 4 of 5: Multifunctional tryptophan biosynthesis protein, UniProt P09575, EC 4.1.3.27, 4.1.1.48
  chorismate + L-glutamine = anthranilate + pyruvate + L-glutamate + H(+) [RHEA:21732]
  1-(2-carboxyphenylamino)-1-deoxy-D-ribulose 5-phosphate + H(+) = (1S,2R)-1-C-(indol-3-yl)glycerol 3-phosphate + CO2 + H2O [RHEA:23476]
